Caption: The yellow ellipses represent fatty acid intermediates detected by fatty acid profiling. The blue rectangles represent enzymes that catalyze the reactions. Genes encoding the enzymes are listed in the neighboring blocks. Genes that were subjected to expression analysis are highlighted in red. The up-regulated and down-regulated transcriptional variations are marked by red and green arrows, respectively. Dashed arrows in the bypass pathways represent genes that were not identified in this study. ω-6 pathway is presented in the left dashed box, ω-3 pathway is present in the right dashed box and the bypass pathway is catalyzed by delta9 elongase and delta8 desaturase.
Paper: Integrating transcriptomics and metabolomics to characterize the regulation of EPA biosynthesis in response to cold stress in seaweed Bangia fuscopurpurea. Min Cao, et al. PLoS One. 2017;12(12):e0186986. PMC5730106, Fig 7
Pathway figure: Integrating transcriptomics and metabolomics to characterize the regulation of EPA biosynthesis in response to cold stress in seaweed Bangia fuscopurpurea
